Organism: Arabidopsis thaliana
Source: PlantGSEA

Genes (80):
AT1G68850, AT5G58390, PAL2, AT2G38380, ASP4, AT2G22420, HISN6B, AT3G17070, RHS18, AT2G37130, AT4G37520, PER4, AT4G17690, AT2G43480, AT5G19880, RCI3, AT5G06730, ASP1, PRX52, AT4G08780, ASP5, AT5G17820, RHS19, AT3G49960, AT1G34510,
AT5G47000, AT5G36160, AT4G30170, AT5G64110, AT4G36430, AT5G14130, PRXR1, PAL4, AT2G34060, AT2G18140, AT3G03670, AT3G01190, AT2G38390, AT4G31760, AT5G64120, AT1G24110, PRXCB, AT5G24070, ASP2, PER64, AT1G30870, PRXCA, AT5G15180, AT1G49570, AT4G33420,
AT2G41480, AT1G14550, PDS1, TAT7, AT2G24800, AAS, AT5G58400, AT5G51890, AT4G11290, AT1G44970, AT5G66390, AT5G40150, AT2G18980, PAL3, ASP3, AT3G28200, AT4G26010, AT5G64100, Prx37, C4H, AT4G16270, AT5G19890, AT1G71695, PA2, PAL1,
AT2G39040, AT2G42490, AT3G21770, AT2G18150, AT4G37530

Gene list: KEGG_PHENYLALANINE_METABOLISM
Phenylalanine metabolism
Collection: other
